2-amino-2'-deoxyadenylo-succinate synthase
Rhea reaction RHEA:67628

Enzyme classification: EC 6.3.4.25, 2-amino-2'-deoxyadenylo-succinate synthase
Equation: dGMP + L-aspartate + ATP = (2S)-2-amino-2'-deoxyadenylo-succinate + ADP + phosphate + 2 H(+)
Left side:
- dGMP [2'-deoxyguanosine 5'-monophosphate(2−)]: CHEBI:57673; formula C10H12N5O7P, charge -2; SMILES Nc1nc2c(ncn2[C@H]2C[C@H](O)[C@@H](COP(=O)([O-])[O-])O2)c(=O)[nH]1
- L-aspartate [L-aspartate(1−)]: CHEBI:29991; formula C4H6NO4, charge -1; SMILES [NH3+][C@@H](CC(=O)[O-])C(=O)[O-]
- ATP [ATP(4−)]: CHEBI:30616; formula C10H12N5O13P3, charge -4; SMILES Nc1ncnc2c1ncn2[C@@H]1O[C@H](COP(=O)([O-])OP(=O)([O-])OP(=O)([O-])[O-])[C@@H](O)[C@H]1O
Right side:
- (2S)-2-amino-2'-deoxyadenylo-succinate [(2S)-2-amino-2'-deoxyadenylo-succinate(4−)]: CHEBI:172924; formula C14H15N6O10P, charge -4; SMILES Nc1nc(N[C@@H](CC(=O)[O-])C(=O)[O-])c2ncn([C@H]3C[C@H](O)[C@@H](COP(=O)([O-])[O-])O3)c2n1
- ADP [ADP(3−)]: CHEBI:456216; formula C10H12N5O10P2, charge -3; SMILES Nc1ncnc2c1ncn2[C@@H]1O[C@H](COP(=O)([O-])OP(=O)([O-])[O-])[C@@H](O)[C@H]1O
- phosphate [hydrogenphosphate]: CHEBI:43474; formula HO4P, charge -2; SMILES O=P([O-])([O-])O
- 2 x H(+) [hydron]: CHEBI:15378; formula H, charge 1; SMILES [H+]
Reaction SMILES (left to right): NC1=NC2=C(N=CN2[C@H]2C[C@H](O)[C@@H](COP(=O)([O-])[O-])O2)C(=O)N1.[NH3+][C@@H](CC(=O)[O-])C(=O)[O-].NC1=NC=NC2=C1N=CN2[C@@H]1O[C@H](COP(=O)([O-])OP(=O)([O-])OP(=O)([O-])[O-])[C@@H](O)[C@H]1O>>NC1=NC2=C(N=CN2[C@H]2C[C@H](O)[C@@H](COP(=O)([O-])[O-])O2)C(N[C@@H](CC(=O)[O-])C(=O)[O-])=N1.NC1=NC=NC2=C1N=CN2[C@@H]1O[C@H](COP(=O)([O-])OP(=O)([O-])[O-])[C@@H](O)[C@H]1O.O=P([O-])([O-])O.[H+].[H+]
Status: approved, chemically balanced.

Enzymes curated in Swiss-Prot (4 proteins, 4 organisms):
- Acinetobacter phage SH-Ab 15497: purZ, N6-succino-2-amino-2'-deoxyadenylate synthase (A0A2H5BHJ6; physiological direction left-to-right; experimental; PMID:33926954)
- Cyanophage S-2L (Cyanobacteria phage S-2L): purZ, N6-succino-2-amino-2'-deoxyadenylate synthase (A0A7U3TBV6; physiological direction left-to-right; experimental; PMID:33926955)
- Salmonella phage PMBT28: purZ, N6-succino-2-amino-2'-deoxyadenylate synthase (A0A2L0V130; physiological direction left-to-right; experimental; PMID:33926954)
- Vibrio phage phiVC8: purZ, N6-succino-2-amino-2'-deoxyadenylate synthase (G3FFN6; physiological direction left-to-right; experimental; PMID:33926954, PMID:33926955)

Literature: PMID:33926955, PMID:33926954
